Epithelial 11Beta-hydroxysteroid dehydrogenase type II deletion inhibits Apc+/min mouse tumorigenesis via COX-2 pathway inhibition and induction of G1 cell cycle arrest
Epithelial 11β-hydroxysteroid dehydrogenase type II deletion inhibits Apc+/min mouse tumorigenesis via COX-2 pathway inhibition and induction of G1 cell cycle arrest. Li Jiang, et al. Mol Cancer Res. ;11(9):1040-1050. PMC3778073, F7

In tumor epithelial cells, glucocorticoids are converted to inactive 11-keto-forms, reducing glucocorticoid receptor activity, while 11ßHSD2 deletion leads to increased levels of epithelial intracellular active glucocorticoid. The subsequent inhibition of the COX-2 pathway and induction of G1 cell cycle arrest through activation of retinoblastoma protein (Rb, a tumor suppressor) due to induction of p53 and p21 and inhibition of the mTOR pathway due to induction of REDD1 lead to inhibition of colorectal tumorigenesis.
